Source: MetaCyc pathway diagram

Processes:
1. lys + acetyl-CoA => N6-acetyl-L-lysine + coenzyme A + H+
   catalysed by: lysine N6-acetyltransferase; lysine N6-acetyltransferase (inhibited by Mg2+, Fe2+, Co2+, Sn2+, Mn2+, Hg2+, Cu2+, Zn2+); lysine N6-acetyltransferase (inhibited by 5-aminopentanoate)
2. N6-acetyl-L-lysine + 2-oxoglutarate => 2-keto-6-acetamidocaproate + glu
   catalysed by: N6-acetyllysine aminotransferase
3. NAD+ + 2-keto-6-acetamidocaproate + H2O => 5-acetamidovalerate + NADH + CO2 + H+
4. H2O + 5-acetamidovalerate => acetate + 5-aminopentanoate
5. 2-oxoglutarate + 5-aminopentanoate => glutarate semialdehyde + glu
   catalysed by: DavT; GabT; 5-aminovalerate transaminase
6. glutarate semialdehyde + NAD+ + H2O => glutarate + NADH + 2 H+

This is the pathway L-lysine degradation III

Identifier: LYSDEGII-PWY
